Reaction: (R)-lipoamide (MNXM1024) + 2-oxoglutarate (MNXM1368744) = CO2 (MNXM13) + S Succinyldihydrolipoamide (MNXM735018)
Not balanced or not checked.
Compounds:
- (R)-lipoamide (MNXM1024; chebi:83094), C8H15NOS2, charge 0, SMILES NC(=O)CCCC[C@@H]1CCSS1
- 2-oxoglutarate (MNXM1368744; chebi:16810), C5H4O5, charge -2, SMILES O=C([O-])CCC(=O)C(=O)[O-]
- CO2 (MNXM13; chebi:16526), CO2, charge 0, SMILES O=C=O
- S Succinyldihydrolipoamide (MNXM735018; biggM:sdhlam)

The same reaction in each source database:
- BiGG: CO2 CO2 + S Succinyldihydrolipoamide C12H20NO4S2 = 2-Oxoglutarate + H+ + Lipoamide C8H15NOS2

Names: Oxoglutarate dehydrogenase (lipoamide); Oxoglutarate dehydrogenase lipoamide; oxoglutarate dehydrogenase (succinyl-transferring)
EC numbers: 1.2.4.2 (oxoglutarate dehydrogenase (succinyl-transferring))
Source identifiers: BiGG AKGDa, BiGG AKGDam
MetaNetX MNXR152935
